Possible Homo sapiens genes, matched automatically to the figure's text: SLC1A5, GLS, ARF1, MTOR, SLC38A9

Caption: Amino acids stimulate the mTOR pathway, and amino acid pools rely on glutamine to be maintained. Specifically, arginine and leucine are two amino acids that can together almost fully stimulate mTOR complex 1 (mTORC1) through activation of the RAS-related GTPase (RAG) complex, which in turn recruits mTORC1 to the lysosome and stimulates its activity , , . Glutamine can contribute to mTORC1 activation by being exchanged for essential amino acids, including leucine, through the large neutral amino acid transporter 1 (LAT1; a heterodimer of SLC7A5 and SLC3A2) transporter . This RAG-dependent regulation of mTOR is likely dependent on the lysosomal amino acid transporter SLC38A9, which transports glutamine, arginine, and leucine as substrates, , , as well as the leucine sensor sestrin 2 (not shown in Figure) , . Although the mechanism is not well understood, α-ketoglutarate (α-KG) may regulate RAGB activity and mTOR activation downstream of glutamine metabolism . Several RAG-independent pathways of mTOR regulation by glutamine have also been identified. Glutamine promotes mTOR localization to the lysosome (and thus activity) through the RAS-family member ADP ribosylation factor 1 (ARF1) in a poorly understood mechanism, as well as the TTT-RUVBL1/2 complex (not shown in Figure) , . GLS, kidney-type glutaminase; GLS2, liver-type glutaminase; GLUD, glutamate dehydrogenase.
Paper: From Krebs to Clinic: Glutamine Metabolism to Cancer Therapy. Brian J. Altman, et al. Nat Rev Cancer. ;16(10):619-634. PMC5484415, F6
Pathway figure: From Krebs to Clinic: Glutamine Metabolism to Cancer Therapy
